# RAC2
Organism: Homo sapiens
Identifier: P15153
Protein name: Ras-related C3 botulinum toxin substrate 2

Regulation collected from pathway and interaction resources:
1. DOCK2 (Dedicator of cytokinesis protein 2) activates RAC2 [HINT, HPRD, Wang; PMID 10559471, 14737186]
2. RAP1GDS1 (Rap1 GTPase-GDP dissociation stimulator 1) activates RAC2 [SIGNOR; PMID 21242305]
3. SH3RF1 (E3 ubiquitin-protein ligase SH3RF1) activates RAC2 [SIGNOR; PMID 9482736]
4. Signalling regulators without a cited paper, each activates RAC2: ARHGEF4, ARHGEF6, ARHGEF7, CTNND1, DAPP1, DOCK9, ELMO1, PIK3CA, PIK3CB, PIK3CD, PIK3CG, PIK3R1, PIK3R2, PIK3R3, PIK3R5, PREX1, PTK2B, RALGDS, TIAM1, TIAM2, VAV1, VAV2 [Wang]; DOCK1 [KEGG-MEDICUS, Wang]; DOCK1+ELMO1, DOCK1+ELMO2, DOCK1+ELMO3, SRC [KEGG-MEDICUS]; VAV3 [KEGG, Wang]
5. Signalling regulators without a cited paper, each inhibits RAC2: RALBP1, RHOA [Wang]
6. FOSB+JUN complex induces transcription of RAC2 [ExTRI, NTNU.Curated; PMID 19376210]
7. FOSB+JUNB complex induces transcription of RAC2 [ExTRI, NTNU.Curated; PMID 19376210]
8. FOSB+JUND complex induces transcription of RAC2 [ExTRI, NTNU.Curated; PMID 19376210]
9. FOSL1+JUN complex induces transcription of RAC2 [ExTRI, NTNU.Curated; PMID 19376210]
10. FOSL1+JUNB complex induces transcription of RAC2 [ExTRI, NTNU.Curated; PMID 19376210]
11. FOSL1+JUND complex induces transcription of RAC2 [ExTRI, NTNU.Curated; PMID 19376210]
12. FOSL2+JUN complex induces transcription of RAC2 [ExTRI, NTNU.Curated; PMID 19376210]
13. FOSL2+JUNB complex induces transcription of RAC2 [ExTRI, NTNU.Curated; PMID 19376210]
14. FOSL2+JUND complex induces transcription of RAC2 [ExTRI, NTNU.Curated; PMID 19376210]
15. FOS+JUN complex induces transcription of RAC2 [ExTRI, NTNU.Curated; PMID 19376210]
16. FOS+JUNB complex induces transcription of RAC2 [ExTRI, NTNU.Curated; PMID 19376210]
17. FOS+JUND complex induces transcription of RAC2 [ExTRI, NTNU.Curated; PMID 19376210]
18. JUN complex induces transcription of RAC2 [ExTRI, NTNU.Curated; PMID 19376210]
19. JUN (Transcription factor Jun) induces transcription of RAC2 [NTNU.Curated; PMID 19376210]
20. JUNB complex induces transcription of RAC2 [ExTRI, NTNU.Curated; PMID 19376210]
21. JUNB+JUND complex induces transcription of RAC2 [ExTRI, NTNU.Curated; PMID 19376210]
22. JUND complex induces transcription of RAC2 [ExTRI, NTNU.Curated; PMID 19376210]
23. JUN+JUNB complex induces transcription of RAC2 [ExTRI, NTNU.Curated; PMID 19376210]
24. JUN+JUND complex induces transcription of RAC2 [ExTRI, NTNU.Curated; PMID 19376210]
25. hsa-miR-1246 targets the mRNA of RAC2 [miRTarBase; PMID 38287447]
26. Small molecules without a cited paper, each acts on RAC2: 42890, 5755, 5978 [CancerDrugsDB]
27. Binding partners, no direction known: ACTB [HPRD, SPIKE; PMID 11027608, 16189514]; ARFIP2 [HINT, HPRD, HuRI, SPIKE; PMID 11346801, 16189514]; ARHGDIA [HINT, HPRD, InnateDB, Lit-BM-17, SPIKE; PMID 11368848, 11513578, 9490022, 16189514]; ARHGDIB [HINT, HPRD, SPIKE; PMID 10655614]; CDC42 [HPRD, SPIKE; PMID 9748241, 16189514]; CUL1 [HPRD, SPIKE; PMID 11445862, 16189514]; DEF6 [HPRD, SPIKE; PMID 15023524, 16189514]; GDI1 [HPRD, SPIKE; PMID 9490022, 16713569]; NCF2 [HINT, HPRD, Lit-BM-17, SPIKE; PMID 11090627, 8550629, 9624165, 9642115, 16189514]; PLD2 [DIP, IntAct; PMID 22106281]

Intercellular roles and location: intracellular
NetPath pathways: B cell receptor (BCR); Interleukin-3 (IL-3); Kit Receptor; T Cell Receptor (TCR)
SignaLink pathways: Receptor tyrosine kinase